EC 1.14.14.69: ent-cassadiene hydroxylase

Reaction catalysed:
- ent-cassa-12,15-diene + 3 reduced [NADPH--hemoprotein reductase] + 3 O2 = ent-3beta-hydroxycassa-12,15-dien-2-one + 3 oxidized [NADPH--hemoprotein reductase] + 4 H2O + 3 H(+)
Other names: CYP71Z7
Comments:
- A cytochrome P450 (heme-thiolate) protein isolated from the plant Oryza sativa (rice) that is involved in phytocassanes biosynthesis.
- Depending on the order of activities, the enzyme may form either ent-cassa-12,15-dien-2-one or ent-cassa-12,15-diene-2beta,3beta-diol as an intermediate.
Class: Oxidoreductases (EC 1.-.-.-) > Acting on paired donors, with incorporation or reduction of molecular oxygen. The oxygen incorporated need not be derived from O2 (EC 1.14.-.-) > With reduced flavin or flavoprotein as one donor, and incorporation of one atom of oxygen (EC 1.14.14.-)
Rhea reactions: ent-cassa-12,15-diene + 3 reduced [NADPH--hemoprotein reductase] + 3 O2 = ent-3beta-hydroxycassa-12,15-dien-2-one + 3 oxidized [NADPH--hemoprotein reductase] + 4 H2O + 3 H(+) (RHEA:55480)
Cofactors recorded on its proteins: heme (1)

Swiss-Prot proteins (1 in 1 organisms):
- Oryza sativa subsp. japonica (Rice): CYP71Z7 (Q6YV88)
